2-Aminobenzoate: biotransformation pathway (enviPath, EAWAG-BBD)

2-Aminobenzoate is an intermediate derived from tryptophan and other indole ring-containing compounds. The catabolism of 2-aminobenzoic acid has been well-studied. Here we only addressed the aerobic biodegradation pathway, the anaerobic pathway is documented elsewhere in the UMBBD. Pseudomonas sp. KB740 transforms 2-aminobenzoate to 1,4-cyclohexadione via 2-amino-5-oxo-cyclohex-1-enecarboxy-CoA ([http://www.ncbi.nlm.nih.gov/pubmed/1885526|Altenschmidt et al., 1991]). Other pseudomonads transform it directly to catechol ([http://www.ncbi.nlm.nih.gov/pubmed/14209949|Taniuchi et al., 1964]). The fungus Aspergillus niger takes two steps to get to the same end ([http://www.ncbi.nlm.nih.gov/pubmed/2310183|Kamath & Vaidyanathan, 1990]).

Transformation steps:
1. 2-Aminobenzoate (C1=CC(=C(C=C1)N)C(=O)[O-]) => 2,3-Dihydroxybenzoate (C1=CC(=C(C(=C1)C(=O)[O-])O)O); rule bt0065-4171 SMIRKS [H][c:2](:[c:7]):[c:1](:[c:6])-[#7;!$(NC(N)=O)!$(N(C=O)c1ccccc1C):5](-[#1,#6:9])-[#1,#6:10]>>[#8]-[c:1](:[c:6]):[c:2](-[#8]):[c:7].[#1,#6:10]-[#7:5]-[#1,#6:9]
2. 2-Aminobenzoate (C1=CC(=C(C=C1)N)C(=O)[O-]) => Catechol (C1=CC(=C(C=C1)O)O); rule bt0060-4170 SMIRKS [#8-]-[#6](=O)-[c:1]1[c:12][c:11][c:10][c:9][c:8]1-[#7H2,#8H1]>>[#8]([H])-[c:8]1[c:9][c:10][c:11][c:12][c:1]1-[#8]([H])
3. 2-Aminobenzoate (C1=CC(=C(C=C1)N)C(=O)[O-]) => 2-Aminobenzoyl-CoA (CC(C)(COP(=O)(O)OP(=O)(O)OC[C@@H]1[C@H]([C@H]([C@H](N2C=NC3=C2N=CN=C3N)O1)O)OP(=O)(O)O)[C@H](C(=O)NCCC(=O)NCCSC(=O)C4=C(C=CC=C4)N)O)
4. 2,3-Dihydroxybenzoate (C1=CC(=C(C(=C1)C(=O)[O-])O)O) => Catechol (C1=CC(=C(C=C1)O)O); rule bt0051-3151 SMIRKS [O-]-[C](=O)-[c;!$(c1(C(=O)[O-])ccccn1)!$(c1(C(=O)[O-])cccnc1):1](:[#6,#7,#8,#16;a:5]):[c:6]>>[#6,#7,#8,#16;a:5]:[c:1]:[c:6]
5. 2-Aminobenzoyl-CoA (CC(C)(COP(=O)(O)OP(=O)(O)OC[C@@H]1[C@H]([C@H]([C@H](N2C=NC3=C2N=CN=C3N)O1)O)OP(=O)(O)O)[C@H](C(=O)NCCC(=O)NCCSC(=O)C4=C(C=CC=C4)N)O) => 2-Amino-5-oxocyclohex-1-enecarboxyl-CoA (CC(C)(COP(=O)(O)OP(=O)(O)OCC1C(C(C(N2C=NC3=C2N=CN=C3N)O1)O)OP(=O)(O)O)C(C(=O)NCCC(=O)NCCSC(=O)C4=C(CCC(=O)C4)N)O)
6. 2-Amino-5-oxocyclohex-1-enecarboxyl-CoA (CC(C)(COP(=O)(O)OP(=O)(O)OCC1C(C(C(N2C=NC3=C2N=CN=C3N)O1)O)OP(=O)(O)O)C(C(=O)NCCC(=O)NCCSC(=O)C4=C(CCC(=O)C4)N)O) => Coenzyme A (CC(C)(COP(=O)(O)OP(=O)(O)OC[C@@H]1[C@H]([C@H]([C@H](N2C=NC3=C2N=CN=C3N)O1)O)OP(=O)(O)O)[C@H](C(=O)NCCC(=O)NCCS)O)